Organism: Homo sapiens
Source: PanglaoDB, cell type

Members (46):
ABCG2, ALDH1A3, ANO1, BTN1A1, BTN2A2, BTN3A1, CDH1, CITED1, CLDN1, CLDN4, CSN1S1, CSN2, CSN3, FFAR1, FOXP4, IRF6, KDM3A, KRT14, KRT17, KRT18, KRT19, KRT5, KRT7, KRT8, LIF, LSR, MMP14, NEDD9, NNMT, P01173, P62810, PADI2, PIEZO1, PIP, PRLR, PYGO2, Q02862, RARRES1, RUNX2, SERPINB5, SGMS2, SLC30A2, STAT3, SULT1E1, TOX3, WNT5B

Category: Mammary epithelial cells